Gancao Xiexin Decoction Ameliorates Ulcerative Colitis in Mice via Modulating Gut Microbiota and Metabolites
Gancao Xiexin Decoction Ameliorates Ulcerative Colitis in Mice via Modulating Gut Microbiota and Metabolites. Yi-ting Luo, et al. Drug Des Devel Ther. 2022;16:1383-1405. PMC9114650, F10

Effects of GCXX on metabolism of gut microbiota. (A) The volcano plot of mice between NC group and UC group; (B) The volcano plot of mice between GCXX group and UC group; (C) The abundance of glycine-tyrosine in each group; (D) The abundance of phenylalanine-threonine in each group; (E) The abundance of glutamic acid-phenylalanine in each group; (F) The abundance of linoleic acid in each group; (G) The bubble chart of differential metabolic pathways regulated by GCXX; (H) The pathway of linoleic acid metabolism. Red and green respectively indicate up-regulation and down-regulation of metabolites. Compared with the NC group, ***P<0.001; compared with the UC group, ###P<0.001.
